Regulon: Lysine regulon
Organism: Shewanella sp W3-18-1
Source: RegPrecise 3
Regulator type: RNA regulatory element
Size: 2 genes in 2 operons
Method: comparative genomics reconstruction; positions are relative to the first gene's start codon
Biological process: Lysine biosynthesis
Effector: Lysine
Regulator family: RF00168
Regulog: Lysine - Shewanellaceae

Regulated operons:
- lysW. Element: TTAGAAGTAGAGGCG... at -276 (score 124.4). Genes: lysW (Sputw3181_1499): Predicted lysine transporter, NhaC family.
- lysC. Element: AAGGAACAGAAGAGG... at -323 (score 85.2). Genes: lysC (Sputw3181_3491): Aspartokinase (EC 2.7.2.4).
